Caption: Key steps of meiotic recombination are illustrated. We propose that the RPA-MEIOB-SPATA22 complex coats both the D-loop and the ssDNA of the second end. In this model, the interaction between RPA and MEIOB-SPATA22 mediates second end capture. Most DSBs are repaired through the SDSA (synthesis dependent strand annealing) pathway, in which the D-loop collapses back to its sister chromatid. After second end capture, intermediates continue to form double Holliday junctions, which are resolved into either crossovers or non-crossovers. We propose that MEIOB removes the 3’ flaps resulting from the first end DNA synthesis in both dHJ and SDSA pathways.
Paper: MEIOB exhibits single-stranded DNA-binding and exonuclease activities and is essential for meiotic recombination. Mengcheng Luo, et al. Nat Commun. 2013;4:2788-2788. PMC3891831, F8
Pathway figure: MEIOB exhibits single-stranded DNA-binding and exonuclease activities and is essential for meiotic recombination
